Protein: Pfkfb1 (6-phosphofructo-2-kinase/fructose-2,6-biphosphatase 1)
Organism: Rattus norvegicus
Source: PhosphoSitePlus regulatory sites
Protein type: Carbohydrate Metabolism - fructose and mannose; EC 2.7.1.105; EC 3.1.3.46; Kinase, other; Motility/polarity/chemotaxis; Phosphatase (non-protein)
UniProt: P07953

Modified sites with a known effect (1):
- S33 phosphorylation: VLQRRRGsSIPQFTN | domain 6PF2K | function: molecular association, regulation; intracellular localization; enzymatic activity, inhibited; enzymatic activity, induced | protein binding: PFKFB1 (induced) | other binding: DNA (disrupted) | note: decreases the PFK activity, increases the FBPase activity | PMID 10749675; 15983194; 22668829; 7619045
